Pathway: peptidoglycan biosynthesis
Organism: Taylorella equigenitalis (strain MCE9)

Class: Cell wall biogenesis

Member: Probable peptidoglycan glycosyltransferase FtsW, gene ftsW (TEQUI_0308), UniProt E8UEF9, EC 2.4.99.28
  [GlcNAc-(1->4)-Mur2Ac(oyl-L-Ala-gamma-D-Glu-L-Lys-D-Ala-D-Ala)](n)-di-trans,octa-cis-undecaprenyl diphosphate + beta-D-GlcNAc-(1->4)-Mur2Ac(oyl-L-Ala-gamma-D-Glu-L-Lys-D-Ala-D-Ala)-di-trans,octa-cis-undecaprenyl diphosphate = [GlcNAc-(1->4)-Mur2Ac(oyl-L-Ala-gamma-D-Glu-L-Lys-D-Ala-D-Ala)](n+1)-di-trans,octa-cis-undecaprenyl diphosphate + di-trans,octa-cis-undecaprenyl diphosphate + H(+) [RHEA:23708]
  Location: Cell inner membrane; Multi-pass membrane protein
  Function: Peptidoglycan polymerase that is essential for cell division.
  Evidence for the pathway: by sequence model
